Pcdhgb4
Organism: Mus musculus

Ligands in cell-cell communication lists:
1. Pcdhgb4: listed by CellChatDB v2, ConnectomeDB2025; PCDH signalling; cell-cell contact; PMID 35253643, 32694982, 25171406